Increase, slincR expression
Key event 2021, AOP-Wiki

Level of organisation: Molecular
Cell type: eukaryotic cell
Component: process gene expression (GO:0010467), action increased
Upstream events: dimerization, AHR/ARNT
Downstream events: Decrease, sox9 expression; Facial cartilage structures are reduced in size and morphologically distorted; Altered, Cardiovascular development/function
Taxa (evidence): Danio rerio (high), Mus musculus (moderate), Homo sapiens (moderate)
Life stages: Embryo (high), Development (high)
Sex: Unspecific (high)

Part of:
- Aryl hydrocarbon receptor activation leading to early life stage mortality via sox9 repression induced impeded craniofacial development (AOP 455, as key event)
- Aryl hydrocarbon receptor activation leading to early life stage mortality via sox9 repression induced cardiovascular toxicity (AOP 456, as key event)

How it works:
Descriptions of the KE comes from two studies that discovered and described slincR in zebrafish (Garcia et al., 2017; Garcia et al., 2018).
-
The sox9b long intergenic non-coding RNA or slincR is a novel long non-coding RNA (lncRNA) that was recently discovered in developing zebrafish
-
slincR gene expression is dependent on Aryl hydrocarbon receptor (Ahr) activation, with slincR induced up to ~log2FC=5 in whole-animal zebrafish exposed to the potent Ahr ligand, TCDD. This induction takes place only in the presence of a functional Ahr protein. SlincR is also induced by multiple other Ahr ligands.
-
slincR is located approximately 40,000 bp upstream and antisense of the sox9b gene locus in zebrafish. sox9b is one of the most reduced transcripts in the jaw when zebrafish are exposed to TCDD (Xiong et al., 2008), and is one of two zebrafish paralogs of sox9, a critical transcription factor that has been implicated in several processes including chondrogenesis and cardiac development, in addition to skeletal development, male gonad genesis, and cancer progression (Panda et al., 2021; Lefebvre et al., 2017).
-
slincR was found to be enriched in the 5'UTR of the sox9b gene, suggesting possible interactions between slincR and sox9b. A slincR morpholino experiment demonstrated that slincR is required for sox9b repression.
-
Morpholino knockdown of slincR showed slincR's ability to regulate cartilage development, and play a role in TCDD-induced hemorrhaging, both via whole-animal transcriptomics and phenotypic analyses.

How it is measured or detected:
slincR gene expression can be measured by quantitative reverse transcriptase polymerase chain reaction (RT-qPCR) and has been measured in embryonic zebrafish at 48 and 96 hours post fertilization (hpf) (Garcia et al., 2017).
slincR tissue localization of expression can be measured by in situ hybridization and has been measured in embryonic zebrafish at 24, 36, 48, 60, and 72 hpf (Garcia et al., 2017).
slincR molecular localization can be measured by capture hybridization analysis of RNA targets (CHART) and was measured in 48 hpf zebrafish embryos (Garcia et al., 2018).

Taxonomic applicability:
- slincR was discovered and characterized in developing zebrafish (Garcia et al., 2017; Garcia et al., 2018).
- Additionally, putative mammalian orthologs have also been identified using the slncky Evolution Browser (Garcia et al., 2018). The mouse ortholog was identified from an unpublished RNA sequencing dataset from male and female mouse urogenital epithelial tissue exposed to TCDD using a combination of proximity to the sox9 locus and TCDD-induced gene expression. Only one lncRNA (2610035D17Rik) matched the criteria. The human ortholog (LINC00673) of the mouse lncRNA was identified using slncky. Expression of both the mouse and human lncRNA orthologs from NCBI were consistent with zebrafish slincR expression.

References:
Garcia GR, Goodale BC, Wiley MW, La Du JK, Hendrix DA, Tanguay RL. 2017. In vivo characterization of an ahr-dependent long noncoding rna required for proper sox9b expression. Mol Pharmacol. 91(6):609-619.
Garcia GR, Shankar P, Dunham CL, Garcia A, La Du JK, Truong L, Tilton SC, Tanguay RL. 2018. Signaling events downstream of ahr activation that contribute to toxic responses: The functional role of an ahr-dependent long noncoding rna (slincr) using the zebrafish model. Environ Health Perspect. 126(11):117002.
Lefebvre V, Dvir-Ginzberg M. 2017. Sox9 and the many facets of its regulation in the chondrocyte lineage. Connect Tissue Res. 58(1):2-14.
Panda M, Tripathi SK, Biswal BK. 2021. Sox9: An emerging driving factor from cancer progression to drug resistance. Biochim Biophys Acta Rev Cancer. 1875(2):188517.
Xiong KM, Peterson RE, Heideman W. 2008. Aryl hydrocarbon receptor-mediated down-regulation of sox9b causes jaw malformation in zebrafish embryos. Mol Pharmacol. 74(6):1544-1553.